Automatic matches of the figure's words to Homo sapiens gene names (unchecked): MT-CO2, MT-CO1, C2, ERG, HPGD

Caption: Proposed model for ERG functions in prostaglandin signaling pathway. Inhibition of HPGD as result of TMPRSS2-ERG overexpression prevents PGE2 catabolism, thus accumulation of PGE2 will result in uPA activation and cell growth, contributing to the progression of CaP. ERG directly binds to the promoter of uPA.
Paper: ERG oncogene modulates prostaglandin signaling in prostate cancer cells. Ahmed A Mohamed, et al. Cancer Biol Ther. 2011 Feb 15;11(4):410-417. PMC3047110, F6
Pathway figure: Proposed model for ERG functions in prostaglandin signaling pathway
